Automatic matches of the figure's words to Homo sapiens gene names (unchecked): ACTA1, ACTA2, ACTG1, ACTB, ACTC1, ACTG2, RHOA, PPP1R12A, PPP1CC, MLC1

Caption: Transgelin-2 (TG2) induces actin gelation by binding in a high ratio to actin (high concentrations of TG2 represented by green ‘gel’ on bundled actin filaments) (left). Misregulation of intracellular interactions of TG2 with actin can lead to malignant tumor invasion, metastasis, and drug resistance. Additionally, TG2 may provide a signaling pathway that relaxes the myosin cytoskeleton of the airway smooth muscle cells (right). In this pathway, we propose that TG2 may act as a receptor for extracellular ligands or agonists, such as metallothionein-2 (MT-2) or TSG12. The activation of TG2 binds ezrin to stabilize the membrane receptor complex and induces RhoA phosphorylation, thereby inactivating the RhoA-ROCK-MYPT1 pathway. Myosin light chain phosphatase (MLCP), a heterotrimer consisting of MYPT1, PP1Cδ, and M20, can be activated by the dephosphorylation of MYPT1. The catalytic activity of PP1Cδ is enhanced to dephosphorylate myosin light chains (MLC), causing the relaxation of airway smooth muscle cells. Abbreviations: COPD, Chronic obstructive pulmonary disease; M20, the 20-kDa subunit of MLCP with unknown function; MYPT1, myosin phosphatase target subunit 1; PP1Cδ, phosphatase catalytic subunit of MLCP; ROCK, Rho-kinase.
Paper: Transgelin-2: Biochemical and Clinical Implications in Cancer and Asthma. Yin Lei-Miao, et al. Trends Biochem Sci. ;44(10):885-896. PMC7023894, F4
Pathway figure: Key Figure Schematic of Transgelin-2 in the Intracellular Interaction and Signaling Mechanism
